# T-box(Leu) - Bacillales

Organism: Bacillales
Source: RegPrecise 3
Regulator type: RNA regulatory element
Genomes: Bacillus clausii KSM-K16 (8 genes); Oceanobacillus iheyensis HTE831 (3 genes); Bacillus subtilis subsp. subtilis str. 168 (9 genes); Bacillus cereus ATCC 14579 (2 genes); Geobacillus kaustophilus HTA426 (8 genes); Bacillus halodurans C-125 (8 genes); Bacillus licheniformis DSM 13 (9 genes); Bacillus pumilus SAFR-032 (10 genes); Paenibacillus sp. JDR-2 (7 genes); Bacillus amyloliquefaciens FZB42 (9 genes); Anoxybacillus flavithermus WK1 (8 genes)

Regulated gene orthologs, most conserved first:
- leuS (Leucyl-tRNA synthetase (EC 6.1.1.4)): 11 of 11 genomes (ABC2871, OB2307, BSU30320, BC4737, GK2842, BH3281, BLi03175, BPUM_2669, Pjdr2_2189, RBAM_027250, Aflv_0425)
- ilvB (Acetolactate synthase large subunit (EC 2.2.1.6)): 9 of 11 genomes (ABC2645, BSU28310, GK2661, BH3061, BLi02961, BPUM_2472, Pjdr2_1302, RBAM_025370, Aflv_0591)
- ilvH (Acetolactate synthase small subunit (EC 2.2.1.6)): 9 of 11 genomes (ABC2644, BSU28300, GK2660, BH3060, BLi02960, BPUM_2471, Pjdr2_1303, RBAM_025360, Aflv_0592)
- ilvC (Ketol-acid reductoisomerase (EC 1.1.1.86)): 9 of 11 genomes (ABC2643, BSU28290, GK2659, BH3059, BLi02959, BPUM_2470, Pjdr2_1304, RBAM_025350, Aflv_0593)
- leuA (2-isopropylmalate synthase (EC 2.3.3.13)): 9 of 11 genomes (ABC2642, BSU28280, GK2658, BH3058, BLi02958, BPUM_0582, Pjdr2_1305, RBAM_025340, Aflv_0594)
- leuB (3-isopropylmalate dehydrogenase (EC 1.1.1.85)): 8 of 11 genomes (ABC2641, BSU28270, GK2657, BH3057, BLi02957, BPUM_2468, RBAM_025330, Aflv_0595)
- leuC (3-isopropylmalate dehydratase large subunit (EC 4.2.1.33)): 8 of 11 genomes (ABC2640, BSU28260, GK2656, BH3056, BLi02956, BPUM_2467, RBAM_025320, Aflv_0596)
- leuD (3-isopropylmalate dehydratase small subunit (EC 4.2.1.33)): 8 of 11 genomes (ABC2639, BSU28250, GK2655, BH3055, BLi02955, BPUM_2466, RBAM_025310, Aflv_0597)
- yvbW (Amino acid permease): 4 of 11 genomes (BSU34010, BLi03669, BPUM_3159, RBAM_031370)
- yuaI (Acetyltransferase, GNAT family): 1 of 11 genomes (OB1271)
- yocR (Sodium-dependent leucine transporter): 1 of 11 genomes (BC2170)

Biological process: Amino acid metabolism
Effector: Leu-tRNA
Regulator family: RF00230
